# Vitamin B6 Metabolism (SMP0000017, PW000053)

Organism: Homo sapiens
Category: Metabolite Pathway / Metabolic

## Description
As is commonly known there are many vitamins, the vitamin B complex group being one of the most well known. An important vitamin B complex group vitamin is vitamin B6, which is water-soluble. Moreover, this vitamin comes in various forms, one of which is an active form, known by the name pyridoxal phosphate or PLP. PLP serves as cofactor in a variety of reactions including from amino acid metabolism, (in particular in reactions such as transamination, deamination, and decarboxylation). To complicate matters however, there are in fact seven alternate forms of this same vitamin. These include pyridoxine (PN), pyridoxine 5’-phosphate (PNP), pyridoxal (PL), pyridoxamine (PM), pyridoxamine 5’-phosphate (PMP), 4-pyridoxic acid (PA), and the aforementioned pyridoxal 5’-phosphate (PLP). One of these forms, PA, is in fact a catabolite whose presence is found in excreted urine. For a person to absorb some of these active forms of vitamin B6 such as PLP or PMP they must first be dephosphorylized. This done via an alkaline enzyme phosphatase. There are a wide variety of biproducts from the metabolism in question, most of which find there ways into the urine and from there are excreted. One such biproduct is 4-pyridoxic acid. In fact this last biproduct is found in such large quantities that estimates of vitamin B6 metabolism birproducts show that 4-pyridoxic acid is as much as 40-60% of all the biproducts.Of course, it is not the only product of metabolism. Others include,include pyridoxal, pyridoxamine, and pyridoxine.

## Steps
1. Glycolaldehyde => Pyridoxine; in Cytosol
2. Pyridoxine + Phosphoric acid => Pyridoxine 5'-phosphate + Water; catalyst: Pyridoxal kinase (PDXK); EC 2.7.1.35; in Cytosol
3. Pyridoxine 5'-phosphate + Water => Pyridoxine + Phosphoric acid; catalyst: Pyridoxal phosphate phosphatase (PDXP); in Cytosol
4. Phosphoric acid + Pyridoxamine => Pyridoxamine 5'-phosphate + Water; catalyst: Pyridoxal kinase (PDXK); EC 2.7.1.35; in Cytosol
5. Pyridoxamine 5'-phosphate + Water => Phosphoric acid + Pyridoxamine; catalyst: Alkaline phosphatase, tissue-nonspecific isozyme (ALPL), Pyridoxal phosphate phosphatase (PDXP); in Cytosol
6. Transport: Pyridoxamine [Extracellular Space] => Pyridoxamine [Cytosol]
7. Oxygen + Pyridoxamine + Water => Pyridoxal + Ammonia + Hydrogen peroxide; catalyst: Pyridoxine-5'-phosphate oxidase (PNPO); EC 1.4.3.5; in Cytosol
8. Transport: Pyridoxal [Extracellular Space] => Pyridoxal [Cytosol]
9. Pyridoxal + Hydrogen peroxide => Oxygen + Pyridoxine; catalyst: Pyridoxine-5'-phosphate oxidase (PNPO); EC 1.4.3.5; in Cytosol
10. Oxygen + Pyridoxal + Water => 4-Pyridoxic acid + Hydrogen peroxide; catalyst: Aldehyde oxidase (AOX1); in Cytosol
11. 4-Pyridoxic acid => 2-Methyl-3-hydroxy-5-formylpyridine-4-carboxylate; in Cytosol
12. 2-Methyl-3-hydroxy-5-formylpyridine-4-carboxylate => 3-Hydroxy-2-methylpyridine-4,5-dicarboxylate; in Cytosol
13. Pyridoxal + Phosphoric acid => Pyridoxal 5'-phosphate + Water; catalyst: Alkaline phosphatase, tissue-nonspecific isozyme (ALPL), Pyridoxal kinase (PDXK); EC 3.1.3.1; in Cytosol
14. Pyridoxal 5'-phosphate + Water => Pyridoxal + Phosphoric acid; catalyst: Pyridoxal phosphate phosphatase (PDXP); in Cytosol
15. Pyridoxal 5'-phosphate + Hydrogen peroxide => Oxygen + Pyridoxine 5'-phosphate; catalyst: Pyridoxine-5'-phosphate oxidase (PNPO); EC 1.4.3.5; in Cytosol
16. Oxygen + Pyridoxamine 5'-phosphate + Water => Ammonia + Pyridoxal 5'-phosphate + Hydrogen peroxide; catalyst: Pyridoxine-5'-phosphate oxidase (PNPO); EC 1.4.3.5; in Cytosol

## Linked pathways
Sphingolipid Metabolism (SMP0000034) via Pyridoxal 5'-phosphate; Valine, Leucine, and Isoleucine Degradation (SMP0000032) via Pyridoxal 5'-phosphate; Phenylalanine and Tyrosine Metabolism (SMP0000008) via Pyridoxal 5'-phosphate; Gluconeogenesis (SMP0000128) via Pyridoxal 5'-phosphate; Tyrosine Metabolism (SMP0000006) via Pyridoxal 5'-phosphate; Glycine and Serine Metabolism (SMP0000004) via Pyridoxal 5'-phosphate; Porphyrin Metabolism (SMP0000024) via Pyridoxal 5'-phosphate

## Proteins
Aldehyde oxidase (AOX1, Q06278); Pyridoxal phosphate phosphatase (PDXP, Q96GD0); Pyridoxine-5'-phosphate oxidase (PNPO, Q9NVS9); Pyridoxal kinase (PDXK, O00764); Alkaline phosphatase, tissue-nonspecific isozyme (ALPL, P05186)

## Metabolites
2-Methyl-3-hydroxy-5-formylpyridine-4-carboxylate; 3-Hydroxy-2-methylpyridine-4,5-dicarboxylate; 4-Pyridoxic acid; Ammonia; Glycolaldehyde; Hydrogen peroxide; Oxygen; Phosphoric acid; Pyridoxal; Pyridoxal 5'-phosphate; Pyridoxamine; Pyridoxamine 5'-phosphate; Pyridoxine; Pyridoxine 5'-phosphate; Water

## References
PMID 25593152, PMID 2192606, PMID 8406453, PMID 3532105, PMID 3165380, PMID 15772097, PMID 14702039, PMID 16625196, PMID 17022944, PMID 23857892